Left side:
- dopamine [dopaminium(1+)]: CHEBI:59905; formula C8H12NO2, charge 1; SMILES [NH3+]CCc1ccc(O)c(O)c1
- (9Z)-octadecenoyl-CoA [oleoyl-CoA(4−)]: CHEBI:57387; formula C39H64N7O17P3S, charge -4; SMILES CCCCCCCC/C=C\CCCCCCCC(=O)SCCNC(=O)CCNC(=O)[C@H](O)C(C)(C)COP(=O)([O-])OP(=O)([O-])OC[C@H]1O[C@@H](n2cnc3c(N)ncnc32)[C@H](O)[C@@H]1OP(=O)([O-])[O-]
Right side:
- N-(9Z-octadecanoyl)-dopamine [N-oleoyldopamine]: CHEBI:31883; formula C26H43NO3, charge 0; SMILES CCCCCCCC/C=C\CCCCCCCC(=O)NCCc1ccc(O)c(O)c1
- CoA [coenzyme A(4−)]: CHEBI:57287; formula C21H32N7O16P3S, charge -4; SMILES CC(C)(COP(=O)([O-])OP(=O)([O-])OC[C@H]1O[C@@H](n2cnc3c(N)ncnc32)[C@H](O)[C@@H]1OP(=O)([O-])[O-])[C@@H](O)C(=O)NCCC(=O)NCCS
- H(+) [hydron]: CHEBI:15378; formula H, charge 1; SMILES [H+]
Reaction SMILES (left to right): [NH3+]CCC1=CC=C(O)C(O)=C1.CCCCCCCC/C=C\CCCCCCCC(=O)SCCNC(=O)CCNC(=O)[C@H](O)C(C)(C)COP(=O)([O-])OP(=O)([O-])OC[C@H]1O[C@@H](N2C=NC3=C2N=CN=C3N)[C@H](O)[C@@H]1OP(=O)([O-])[O-]>>CCCCCCCC/C=C\CCCCCCCC(=O)NCCC1=CC(O)=C(O)C=C1.CC(C)(COP(=O)([O-])OP(=O)([O-])OC[C@H]1O[C@@H](N2C=NC3=C2N=CN=C3N)[C@H](O)[C@@H]1OP(=O)([O-])[O-])[C@@H](O)C(=O)NCCC(=O)NCCS.[H+]
Status: approved, chemically balanced.

Enzymes curated in Swiss-Prot (2 proteins, 1 organisms):
- Drosophila melanogaster (Fruit fly): speck, Arylalkylamine N-acetyltransferase 1 (Q94521; physiological direction left-to-right; experimental; PMID:25406072); AANATL2, Arylalkylamine N-acetyltransferase-like 2 (Q9VMG0; physiological direction left-to-right; experimental; PMID:24444601)

Literature: PMID:24444601

These participants make up RHEA:51380: dopamine + (9Z)-octadecenoyl-CoA = N-(9Z-octadecanoyl)-dopamine + CoA + H(+)
Specific form of: dopamine + a fatty acyl-CoA = an N-(fatty acyl)-dopamine + CoA + H(+) (RHEA:86415)
